Protein complexes predicted from mass spectrometry experiments, hu.MAP 3.0, confidence level 1 of 6 (1 is the highest)
Organism: Homo sapiens

Complex 00360.1: ABLIM3, ZNF426
Complex 00361.1: SLC34A2, RALA, SLC14A1, CYBRD1
Complex 00362.1: PLEKHG5, YWHAZ, GPSM3
Complex 00363.1: SLC45A3, FANCE
Complex 00364.1: SBNO1, ERN1, TAFA1, RAD54L, NTAQ1, ZHX3, PTPN22
Complex 00365.1: EMX2, VRK3
Complex 00366.1: VGLL4, TEAD3
Complex 00367.1: NMT2, PRPS2
Complex 00368.1: NIPBL, MAU2
Complex 00369.1: FAM219B, DPH2
Complex 00370.1: PDGFA, RDH8
Complex 00371.1: NEMF, KIAA0408, AVEN
Complex 00372.1: TADA2A, TADA3, ZZZ3, KAT2A, KAT2B, KAT14, MBIP, YEATS2
Complex 00373.1: EPB41L2, RNPS1, EPB41L1, CWC22, ACIN1
Complex 00374.1: TCP11L1, COA3
Complex 00375.1: RTL9, UGT1A7, UGT1A8
Complex 00376.1: TMEM87A, CERS4
Complex 00377.1: FAM168B, RBFOX2, DNAJA3
Complex 00378.1: IL12A, STAC2, F11R
Complex 00379.1: BMP4, TWSG1
Complex 00380.1: SUOX, SPANXN3
Complex 00381.1: HECTD4, GRIA3, GRIA4
Complex 00382.1: FAAP100, GRK7
Complex 00383.1: TREML2, CAMK1D
Complex 00384.1: TM7SF2, TSPAN15, HRH1, TMEM164, TMEM54, DMAC1
Complex 00385.1: CFH, CFHR3
Complex 00386.1: INPP4B, ARL11
Complex 00387.1: GATM, TMPRSS11E
Complex 00388.1: CYP2C9, CYP2C19
Complex 00389.1: SOX1, SOX5, SOX6, SOX11, SOX13
Complex 00390.1: SNAI1, EGR2
Complex 00391.1: FMOD, CCDC181
Complex 00392.1: NUP54, CEP250, NUP58
Complex 00393.1: MRPS21, TRMT10B, MRPS23
Complex 00394.1: BCAS4, SRCIN1
Complex 00395.1: TPST1, SLC10A7, CLEC12B, PKDCC, GPC2, TP53I13, COQ2, RFNG
Complex 00396.1: PIK3R6, ASRGL1
Complex 00397.1: SGPP2, CARHSP1
Complex 00398.1: U2AF2, SRSF4, SREK1
Complex 00399.1: RPS4Y1, RPS4Y2
